Organism: Brucella ovis (strain ATCC 25840 / 63/290 / NCTC 10512)

Sub-pathway: (S)-malate from isocitrate
Step 2 of 2: Malate synthase G, gene glcB (BOV_1595), UniProt A5VS09, EC 2.3.3.9
  glyoxylate + acetyl-CoA + H2O = (S)-malate + CoA + H(+) [RHEA:18181]
  Cofactors: Mg(2+)
  Location: Cytoplasm
  Function: Involved in the glycolate utilization. Catalyzes the condensation and subsequent hydrolysis of acetyl-coenzyme A (acetyl-CoA) and glyoxylate to form malate and CoA.
  Evidence for the pathway: by sequence model

Pathway: glyoxylate cycle (carbohydrate metabolism) in Brucella ovis (strain ATCC 25840 / 63/290 / NCTC 10512).
